MNXR203033: reaction in the MetaNetX namespace

Reaction: 4-O-beta-D-glucosyl-trans-ferulate (MNXM1372174) + H2O (WATER) = 3-hydroxy-3-(4-O-beta-D-glucosyl-3-methoxyphenyl)propanoate (MNXM1410717)
Mass and charge balanced.
Compounds:
- 4-O-beta-D-glucosyl-trans-ferulate (MNXM1372174; chebi:141767), C16H19O9, charge -1, SMILES COC1=C(O[C@@H]2O[C@H](CO)[C@@H](O)[C@H](O)[C@H]2O)C=CC(/C=C/C(=O)[O-])=C1
- H2O (WATER; mnx:WATER), H2O, charge 0, SMILES [H]O[H]
- 3-hydroxy-3-(4-O-beta-D-glucosyl-3-methoxyphenyl)propanoate (MNXM1410717; chebi:229974), C16H21O10, charge -1, SMILES COC1=CC(C(O)CC(=O)[O-])=CC=C1O[C@@H]1O[C@H](CO)[C@@H](O)[C@H](O)[C@H]1O

The same reaction in each source database:
- Rhea 79443: 4-O-beta-D-glucosyl-trans-ferulate + H2O = 3-hydroxy-3-(4-O-beta-D-glucosyl-3-methoxyphenyl)propanoate
